e_coli_core: Extracellular exchange
Organism: Escherichia coli str. K-12 substr. MG1655
20 reactions.

Boundary reactions, extracellular space, leaves the system: Acetate; Acetaldehyde; 2-Oxoglutarate; Ethanol; Formate; D-Fructose; Fumarate; L-Glutamine; L-Glutamate; D-Lactate; L-Malate; Pyruvate; Succinate.

Boundary reactions, extracellular space, both ways: CO2; D-Glucose; H+; H2O; Ammonium; O2; Phosphate.